L-tryptophan degradation via pyruvate pathway in Chromobacterium violaceum (strain ATCC 12472 / DSM 30191 / JCM 1249 / CCUG 213 / NBRC 12614 / NCIMB 9131 / NCTC 9757 / MK)

Class: Amino-acid degradation

Sub-pathway: indole and pyruvate from L-tryptophan
Step 1 of 1: Tryptophanase, gene tnaA (CV_1163), UniProt Q7NYV9, EC 4.1.99.1
  L-tryptophan + H2O = indole + pyruvate + NH4(+) [RHEA:19553]
  Cofactors: pyridoxal 5'-phosphate
  Evidence for the pathway: by sequence model
